N-(5Z,8Z,11Z,14Z)-eicosatetraenoyl-taurine (cpd37360) in ModelSEED biochemistry

formula C22H36NO4S, charge -1; SMILES CCCCC/C=C\C/C=C\C/C=C\C/C=C\CCCC(=O)NCCS(=O)(=O)[O-]; InChIKey YUNYSWCRLRYOPO-DOFZRALJSA-M

Synonyms: 2-{[(5Z,8Z,11Z,14Z)-icosa-5,8,11,14-tetraenoyl]amino}ethane-1-sulfonate; N-(5Z,8Z,11Z,14Z)-icosatetraenoyl-taurine(1-); N-(5Z,8Z,11Z,14Z)-icosatetraenoyltaurine(1-); N-arachidonoyl-taurine(1-)

ChEBI 132060

Consumed in:
- O2 + N-(5Z,8Z,11Z,14Z)-eicosatetraenoyl-taurine => N-(15S)-hydroperoxy-(5Z,8Z,11Z,13E)-eicosatetraenoyl-taurine (rxn52900)
- O2 + N-(5Z,8Z,11Z,14Z)-eicosatetraenoyl-taurine => N-(12S)-hydroperoxy-(5Z,8Z,10E,14Z)-eicosatetraenoyl-taurine (rxn52901)
- H2O + N-(5Z,8Z,11Z,14Z)-eicosatetraenoyl-taurine <=> Arachidonate + Taurine (rxn55633)